acetoacetyl-CoA hydrolase
EC 3.1.2.11
Class: Hydrolases > Acting on ester bonds > Thioester hydrolases
Systematic name: acetoacetyl-CoA hydrolase
Also called: acetoacetyl coenzyme A hydrolase; acetoacetyl CoA deacylase; acetoacetyl coenzyme A deacylase

Reaction:
- acetoacetyl-CoA + H2O = CoA + acetoacetate

Reactions in KEGG:
- Acetoacetyl-CoA + H2O <=> Acetoacetate + CoA (R01358)

Substrates:
- acetoacetyl-CoA; H2O

Products:
- CoA; acetoacetate

Pathways:
- Butanoate metabolism (map00650)
- Metabolic pathways (map01100)

History:
- EC 3.1.2.11 created 1972

References:
- Aragon JJ and Lowenstein JM. A survey of enzymes which generate or use acetoacetyl thioesters in rat liver. J Biol Chem 258:4725-33 (1983) PMID:6131897
- DRUMMOND GI and STERN JR. Enzymes of ketone body metabolism. II. Properties of an acetoacetate-synthesizing enzyme prepared from ox liver. J Biol Chem 235:318-25 (1960) PMID:13818236
